Relations of Homo sapiens INE1 in Comparative Toxicogenomics Database, through Pathway Commons

INE1 is affected by Zinc deficiency [PMID 18356318]; aflatoxin B1 [PMID 27153756]; copper(II) sulfate [PMID 19549813]; paracetamol [PMID 26690555]; silicon dioxide [PMID 23806026]; valproic acid [PMID 29154799].